Reaction: 3-hydroxyphenylacetate + NADP(+) + H2O = compound 0039020 + O2 + NADPH
Mass and charge balanced.

The same reaction in each source database:
- SABIO-RK: H+ + NADPH + O2 + 3-Hydroxyacetophenone = H2O + NADP+ + 3-Hydroxyphenylacetate

Names: 4-hydroxyacetophenone monooxygenase
EC numbers: 1.14.13.84 (4-hydroxyacetophenone monooxygenase)
Source identifiers: SABIO-RK 12204
MetaNetX MNXR131154
